Organism: Lactobacillus brevis ATCC 367
Source: RegPrecise 3
Regulator type: RNA regulatory element
Size: 5 genes in 3 operons
Method: comparative genomics reconstruction; positions are relative to the first gene's start codon

Regulated operons:
- oppA. Element: TGAACGCATGACTAG... at -280 (score 91.1). Genes: oppA (LVIS_2175): ABC-type oligopeptide transport system, periplasmic component.
- metE2. Element: ATAAATAAAGCTCGG... at -312 (score 56.5). Genes: metE2 (LVIS_0258): Methionine synthase II, vitamin-B12 independent (EC 2.1.1.14).
- metQ-metN-metP. Element: TGAAAACAATGTGAT... at -346 (score 82.4). Genes: metQ (LVIS_1957): Methionine ABC transporter substrate-binding protein; metN (LVIS_1956): Methionine ABC transporter ATP-binding protein; metP (LVIS_1955): Methionine ABC transporter permease protein.

Regulon: T-box(Met) regulon
Biological process: Amino acid metabolism
Effector: Met-tRNA
Regulator family: RF00230
Regulog: T-box(Met) - Lactobacillaceae
